protein ImuB
KEGG ortholog K14161
Symbol: imuB

Functional classification:
* KEGG Orthology (KO) > Brite Hierarchies > Protein families: genetic information processing > DNA repair and recombination proteins
* DNA repair and recombination proteins > Prokaryotic type > TLS (translesion DNA synthesis) factors > Other SOS response factors

Genes in model organisms:
* Mycobacterium tuberculosis H37Rv: Rv3394c
* Pseudomonas aeruginosa PAO1: PA0670

Cross-references:
* COG: COG0389

References:
* Galhardo RS et al. An SOS-regulated operon involved in damage-inducible mutagenesis in Caulobacter crescentus. Nucleic Acids Res 33:2603-14 (2005) doi:10.1093/nar/gki551
